# Glutathione S-transferase omega-1 (gene GSTO1, UniProt P78417, HMDBP00822, locus 10q25.1); also called GSTO-1, Glutathione S-transferase omega 1-1, Glutathione-dependent dehydroascorbate reductase, Monomethylarsonic acid reductase, S-(Phenacyl)glutathione reductase, GSTO 1-1, MMA(V) reductase, SPG-R

Organism: Homo sapiens
Type: enzyme
EC: 2.5.1.18, 1.8.5.1, 1.20.4.2
Location: Cytoplasm
General function: Involved in glutathione transferase activity
Specific function: Exhibits glutathione-dependent thiol transferase and dehydroascorbate reductase activities. Has S-(phenacyl)glutathione reductase activity. Has also glutathione S-transferase activity. Participates in the biotransformation of inorganic arsenic and reduces monomethylarsonic acid (MMA) and dimethylarsonic acid.
Domains: GST_C (PF00043), GST_N (PF02798)

## Reactions
RX+Glutathione = HX+R-S-glutathione (experimental data)
RX+Glutathione = Halide + R-S-Glutathione (experimental data; R03522)
Naphthalene epoxide + Glutathione = (1R)-Hydroxy-(2R)-glutathionyl-1,2-dihydronaphthalene (experimental data; R07002)
(1S,2R)-Naphthalene 1,2-oxide + Glutathione = (1R)-Glutathionyl-(2R)-hydroxy-1,2-dihydronaphthalene (experimental data; R07003)
(1S,2R)-Naphthalene 1,2-oxide + Glutathione = (1S)-Hydroxy-(2S)-glutathionyl-1,2-dihydronaphthalene (experimental data; R07004)
1-Nitronaphthalene-7,8-oxide + Glutathione = 1-Nitro-7-hydroxy-8-glutathionyl-7,8-dihydronaphthalene (experimental data; R07023)
1-Nitronaphthalene-7,8-oxide + Glutathione = 1-Nitro-7-glutathionyl-8-hydroxy-7,8-dihydronaphthalene (experimental data; R07024)
1-Nitronaphthalene-5,6-oxide + Glutathione = 1-Nitro-5-hydroxy-6-glutathionyl-5,6-dihydronaphthalene (experimental data; R07025)
1-Nitronaphthalene-5,6-oxide + Glutathione = 1-Nitro-5-glutathionyl-6-hydroxy-5,6-dihydronaphthalene (experimental data; R07026)
Bromobenzene-3,4-oxide + Glutathione = 3,4-Dihydro-3-hydroxy-4-S-glutathionyl bromobenzene (experimental data; R07069)
Bromobenzene-2,3-oxide + Glutathione = 2,3-Dihydro-2-S-glutathionyl-3-hydroxy bromobenzene (experimental data; R07070)
Benzo[a]pyrene-4,5-oxide + Glutathione = 4,5-Dihydro-4-hydroxy-5-S-glutathionyl-benzo[a]pyrene (experimental data; R07083)
reaction R07084 (experimental data)
2,2-Dichloroacetaldehyde + Glutathione = S-(2,2-Dichloro-1-hydroxy)ethyl glutathione (experimental data; R07091)
reaction R07092 (experimental data)
reaction R07093 (experimental data)
2-(S-Glutathionyl)acetyl chloride + Glutathione = 2-(S-Glutathionyl)acetyl glutathione + Hydrochloric acid (experimental data; R07094)
reaction R07100 (experimental data)
reaction R07113 (experimental data)
reaction R07116 (experimental data)
reaction R08280 (experimental data)
2,3-Epoxyaflatoxin B1 + Glutathione = Aflatoxin B1exo-8,9-epoxide-GSH (experimental data; R09409)

## Pathways
Chemical carcinogenesis - DNA adducts (map05204); Drug metabolism - cytochrome P450 (map00982); Glutathione metabolism (map00480); Metabolism of xenobiotics by cytochrome P450 (map00980)

## Associated metabolites
Glutathione (PMID 17537474, 17617905); Sulfate; Water; Hydrochloric acid; alpha-Tocopherol (PMID 17019444); Dehydroascorbic acid; Oxidized glutathione; Ascorbic acid; Methylarsonate; Methylarsonite; Naphthalene epoxide; (1R)-Hydroxy-(2R)-glutathionyl-1,2-dihydronaphthalene; (1S,2R)-Naphthalene 1,2-oxide; (1R)-Glutathionyl-(2R)-hydroxy-1,2-dihydronaphthalene; (1S)-Hydroxy-(2S)-glutathionyl-1,2-dihydronaphthalene; 1-Nitronaphthalene-7,8-oxide; 1-Nitro-7-hydroxy-8-glutathionyl-7,8-dihydronaphthalene; 1-Nitro-7-glutathionyl-8-hydroxy-7,8-dihydronaphthalene; 1-Nitronaphthalene-5,6-oxide; 1-Nitro-5-hydroxy-6-glutathionyl-5,6-dihydronaphthalene; 1-Nitro-5-glutathionyl-6-hydroxy-5,6-dihydronaphthalene; Bromobenzene-3,4-oxide; 3,4-Dihydro-3-hydroxy-4-S-glutathionyl bromobenzene; Bromobenzene-2,3-oxide; 2,3-Dihydro-2-S-glutathionyl-3-hydroxy bromobenzene; Benzo[a]pyrene-4,5-oxide; 4,5-Dihydro-4-hydroxy-5-S-glutathionyl-benzo[a]pyrene; Benzo[a]pyrene-7,8-diol; 7,8-Dihydro-7-hydroxy-8-S-glutathionyl-benzo[a]pyrene; 2,2-Dichloroacetaldehyde; S-(2,2-Dichloro-1-hydroxy)ethyl glutathione; 1,1-Dichloroethylene epoxide; 2-(S-Glutathionyl)acetyl chloride; Chloroacetyl chloride; S-(2-Chloroacetyl)glutathione; 2-(S-Glutathionyl)acetyl glutathione; Trichloroethylene; S-(1,2-Dichlorovinyl)glutathione; 1,2-Dibromoethane; Hydrogen Ion; Glutathione episulfonium ion; Bromide; 2-Bromoacetaldehyde; S-(Formylmethyl)glutathione; Aldophosphamide; 4-Glutathionyl cyclophosphamide; 2,3-Epoxyaflatoxin B1; Aflatoxin B1exo-8,9-epoxide-GSH; Phenacyl

## Gene Ontology
Biological process: xenobiotic catabolic process; L-ascorbic acid biosynthetic process; negative regulation of ryanodine-sensitive calcium-release channel activity; positive regulation of ryanodine-sensitive calcium-release channel activity; cellular response to arsenic-containing substance; L-ascorbic acid metabolic process; regulation of cardiac muscle contraction by regulation of the release of sequestered calcium ion; positive regulation of skeletal muscle contraction by regulation of release of sequestered calcium ion
Cellular component: cytosol
Component: cell part; intracellular part; cytoplasm
Function: glutathione transferase activity; catalytic activity; transferase activity; transferase activity, transferring alkyl or aryl (other than methyl) groups
Molecular function: methylarsonate reductase activity; glutathione dehydrogenase (ascorbate) activity; glutathione transferase activity
Process: metabolic process

## References
PMID 15489334, PMID 19608861, PMID 15164054, PMID 17974005, PMID 11271497, PMID 10783391, PMID 12928150, PMID 12618591